MNXR156652: R 3 Hydroxy 10 phenyldecanoic acid exchange

Reaction: 3 Hydroxy 10 phenyldecanoic acid [side 1] = 3 Hydroxy 10 phenyldecanoic acid [side 2]
Mass and charge balanced. Transport between compartments.
Compounds:
- 3 Hydroxy 10 phenyldecanoic acid (MNXM1092453; biggM:R_3hpdeca)

The same reaction in each source database:
- BiGG EX_R_3hpdeca_e (R 3 Hydroxy 10 phenyldecanoic acid exchange): 3 Hydroxy 10 phenyldecanoic acid [model boundary] = 3 Hydroxy 10 phenyldecanoic acid [extracellular]
- BiGG RHAP100tex (R 3 Hydroxyphenyl acid transport diffusion C100 extracellularperiplasm): 3 Hydroxy 10 phenyldecanoic acid [extracellular] = 3 Hydroxy 10 phenyldecanoic acid [periplasm]
- BiGG RHAP100tpp (R 3 Hydroxyphenyl acid transport diffusion C100 periplasm): 3 Hydroxy 10 phenyldecanoic acid [cytosol] = 3 Hydroxy 10 phenyldecanoic acid [periplasm]
